Summary of the reported mechanosensing behavior of ovarian cancer cells
The mechanical microenvironment regulates ovarian cancer cell morphology, migration, and spheroid disaggregation. Andrew J. McKenzie, et al. Sci Rep. 2018;8:7228. PMC5940803, F12

Summary of the reported mechanosensing behavior of ovarian cancer cells. The top panel depicts cells (grey) adhered to a model microenvironment with a gradient of rigidity, increasing from left to right (depicted by the depth of blue shading and density of the blue ‘spring’ coils). Individual SKOV3 and highly metastatic SKOV3.ip1 cells adhere to FN-coated hydrogels of low rigidity but fail to spread or form focal adhesions or organized actin filaments. This is accompanied by low levels of phosphorylated myosin light chain (pMLC), low traction forces (upper panel, red ‘springs’), low cell motility, and nuclear exclusion of YAP1. Cells adhered to stiffer substrates show significantly increased focal adhesion formation, F-actin organization, and MLC phosphorylation, which reinforce each other and support increased cell spreading, cellular traction forces, and nuclear accumulation of YAP1. Also, globally-increased substrate stiffness supports higher levels of cell migration while directional increases in matrix tension promote directional durotaxis. These differences at the individual cell level are reflected at the level of multicellular spheroids, where disaggregation is enhanced by matrix stiffness through a mechanotransduction pathway involving ROCK, actomyosin contractility, and FAK. Some design elements of this schematic were inspired by Plotnikov & Waterman.
